12 reactions in ModelSEED biochemistry, ordered through shared intermediates.

1. (R)-Lactate:NAD+ oxidoreductase (rxn00500): NAD + D-Lactate <=> NADH + Pyruvate + H+. EC 1.1.1.28; dG'0 5.0 +/- 2.3 kcal/mol (openTECR)
2. pyruvate oxidoreductase (rxn20651): CoA + Pyruvate + Oxidized-ferredoxins <=> CO2 + Acetyl-CoA + H+ + Reduced-ferredoxins. EC 1.2.7.1
3. acetyl-CoA:phosphate acetyltransferase (rxn00173): Phosphate + Acetyl-CoA <=> CoA + Acetylphosphate. EC 2.3.1.8; dG'0 2.9 +/- 0.2 kcal/mol (openTECR)
4. ATP:acetate phosphotransferase (rxn00225): ATP + Acetate <=> ADP + Acetylphosphate. EC 2.7.2.1, 2.7.2.15; dG'0 3.2 +/- 0.4 kcal/mol (openTECR)
5. L-glutamate:NAD+ oxidoreductase (deaminating) (rxn00182): H2O + NAD + L-Glutamate <=> NADH + NH3 + 2-Oxoglutarate + H+. EC 1.4.1.2, 1.4.1.3, 1.4.1.4; dG'0 8.2 +/- 1.5 kcal/mol (openTECR)
6. L-Alanine:2-oxoglutarate aminotransferase (rxn00191): 2-Oxoglutarate + L-Alanine <=> Pyruvate + L-Glutamate. EC 2.6.1.2; dG'0 0.2 +/- 0.2 kcal/mol (openTECR)
7. unnamed reaction (rxn45876): CoA + Pyruvate + 2 Oxidized-ferredoxins <=> CO2 + Acetyl-CoA + H+ + 2 Reduced-ferredoxins
8. Acetyl-CoA:propanoate CoA-transferase (rxn00677): Acetyl-CoA + Propionate <=> Acetate + Propionyl-CoA. EC 2.8.3.1; dG'0 1.8 +/- 2.1 kcal/mol (dGPredictor)
9. LACCOA-RXN.c (rxn20020): Propionyl-CoA + D-Lactate <=> Propionate + D-lactoyl-CoA. EC 2.8.3.-
10. D-Lactoyl-CoA dehydratase (rxn20023): D-lactoyl-CoA <=> H2O + Acrylyl-CoA. EC 4.2.1.54; dG'0 1.2 +/- 0.5 kcal/mol (eQuilibrator)
11. propanoyl-CoA:NAD+ oxidoreductase (rxn40050): NADH + H+ + Acrylyl-CoA => NAD + Propionyl-CoA. EC 1.3.1.95
12. RXN-8568.c (rxn25007): NAD + H+ + Propionyl-CoA + ETF-Oxidized <=> NADH + Acrylyl-CoA + ETF-Reduced. EC 1.3.8.-, 1.3.99.3

The MetaCyc pathway above is L-alanine fermentation to propanoate and acetate.
Classes: Fermentation to Propanoate; Fermentation to Acetate; Fermentation to Short-Chain Fatty Acids; ; Carboxylate Degradation; Generation of Precursor Metabolite and Energy; Degradation/Utilization/Assimilation
Contains: acetate and ATP formation from acetyl-CoA I; L-alanine biosynthesis II; L-alanine degradation II (to D-lactate); L-alanine degradation III; L-glutamate degradation I; pyruvate fermentation to acetate I; pyruvate fermentation to acetate VII; pyruvate fermentation to propanoate II (acrylate pathway)